MNXR182121: deoxyribokinase

Reaction: alpha-D-ribofuranose 5-phosphate + ADP = H(+) + beta-D-ribofuranose + ATP
Mass and charge balanced.
Compounds:
- alpha-D-ribofuranose 5-phosphate (MNXM1363910; chebi:18189), C5H11O8P, charge 0, SMILES O=P(O)(O)OC[C@H]1O[C@H](O)[C@H](O)[C@@H]1O
- ADP (MNXM40333; chebi:456216), C10H12N5O10P2, charge -3, SMILES NC1=NC=NC2=C1N=CN2[C@@H]1O[C@H](COP(=O)([O-])OP(=O)([O-])[O-])[C@@H](O)[C@H]1O
- H(+) (MNXM1; mnx:PROTON), H, charge 1, SMILES [H+]
- beta-D-ribofuranose (MNXM3548; chebi:47002), C5H10O5, charge 0, SMILES OC[C@H]1O[C@@H](O)[C@H](O)[C@@H]1O
- ATP (MNXM3; chebi:30616), C10H12N5O13P3, charge -4, SMILES NC1=NC=NC2=C1N=CN2[C@@H]1O[C@H](COP(=O)([O-])OP(=O)([O-])OP(=O)([O-])[O-])[C@@H](O)[C@H]1O
EC numbers: 2.7.1.15 (ribokinase)

The same reaction in each source database:
- ModelSEED rxn37018 (deoxyribokinase; ATP:D-ribose 5-phosphotransferase; D-ribokinase; RIBOKIN-RXN.c.metaexp.CPD0-1108; ribokinase; ribokinase (phosphorylating)): ATP + beta-D-Ribofuranose = ADP + H+ + ribose-5-phosphate
